# Young onset Parkinson disease
Organism: Homo sapiens
Source: DisGeNet, disease

Members (10):
- DNAJC6, HTRA2, LRRK2, PARK7, PINK1, PODXL, PRKN, SNCA, UCHL1, VPS13C